Relations of Homo sapiens CSNK2B in PhosphoSitePlus, through Pathway Commons

CSNK2B controls phosphorylation of ATF4 [PMID 23123191, 35077711]; CCDC106 [PMID 23186163, 24719451, 27184836, 27251275, 30885251]; DLG3 [PMID 27251275, 29282697]; FADD [PMID 26253696]; MYH9 [PMID 1899200, 9545325, 17567956, 21316371, 23312004, 24719451 and 5 more]; RAD17 [PMID 29902452, 31353086]; SEC63 [PMID 18669648, 21983960, 23287549, 24275569, 27251275]; SNAI1 [PMID 15302935, 19923321, 21406692, 22424773, 22562247, 25850435]; SORT1 [PMID 17137347, 18088087, 18669648, 19651622, 19690332, 20015111 and 19 more]; TP53 [PMID 1406679, 8327466, 9254608, 9315650, 9467949, 9739174 and 104 more].
CSNK2B has its phosphorylation controlled by CDK1 [PMID 1939094, 7578274, 12551973, 16335537, 17446864, 18669648 and 27 more]; CHEK1 [PMID 15225637, 18212344]; CSNK2A1 [PMID 1939094, 8269941, 12032843, 18691976, 19369195, 19651622 and 5 more]; CSNK2A2 [PMID 1939094, 8269941, 12032843, 18691976, 19369195, 19651622 and 5 more].